Reaction: H2O + CDPethanolamine <-> CMP + Ethanolamine phosphate (SABIO-RK)

Homo sapiens: Phosphoric diester hydrolases (EC 3.1.4).
  - H2O + CDPethanolamine => Ethanolamine phosphate + CMP; rate law Michaelis-Menten; recombinant; pH 5, 37 °C; concentration(CDPethanolamine) 0 to 0.002 M, Km(CDPethanolamine) 0.0003907 ± 6.145e-05 M, Vmax 1.864e-07 ± 8.3e-09 M s^-1, concentration(unknown compound) 1e-07 M, kcat 1.864 ± 0.083 s^-1, kcat/Km(CDPethanolamine) 5707 ± 874 M^-1 s^-1
Rattus norvegicus: Mn2+-dependent ADP-ribose/CDP-alcohol diphosphatase (EC 3.6.1.53), Adprm (Q5M886). Source: Mn2+-dependent ADP-ribose/CDP-alcohol pyrophosphatase: a novel metallophosphoesterase family preferentially expressed in rodent immune cells (PMID 18352857).
  - H2O + CDPethanolamine => Ethanolamine phosphate + CMP; tissue liver; activated by Mn2+; rate law Michaelis-Menten; recombinant; pH 7.5, 37 °C; kcat/Km(CDPethanolamine) 2.9e+04 M^-1 s^-1, kcat 41.3 ± 1.1 s^-1, concentration(CDPethanolamine) 0 to 0.0024 M, concentration(Mn2+) 0.0001 M, Km(CDPethanolamine) 0.001422 ± 9.9e-05 M
  - CDPethanolamine + H2O => Ethanolamine phosphate + CMP; tissue liver; activated by Mn2+; rate law Michaelis-Menten; recombinant; pH 7.5, 37 °C; Km(CDPethanolamine) 1e-06 to 4e-06 M, concentration(Mn2+) 0 to 0.0001 M, concentration(CDPethanolamine) 0.0005 M, kcat 10.7 s^-1